A compound

## Properties
Formula: C25H34O3
Exact mass: 382.2508
Mol weight: 382.53

## Reactions
9-cis-Violaxanthin + Oxygen <=> Xanthoxin + this compound (R06953, EC 1.13.11.51)

## Classification
Lipids > PR  Prenol lipids > PR01 Isoprenoids > PR0107 C40 isoprenoids (tetraterpenes)

Name of this compound: C25-Epoxy-apo-aldehyde
KEGG compound C14045
Also called: (3S,5R,6S)-5,6-Epoxy-3-hydroxy-5,6-dihydro-12'-apo-beta-caroten-12'-al

## Cross-references
PubChem: 854283
ChEBI: 34597
LIPIDMAPS: LMPR01070294
J-GLOBAL: J39.349E
